TOP3B: innate immunity interactions
Curated in InnateDB. Organism: Homo sapiens.

TOP3B interacts with RELA (physical association; TOP3B dna). chromatin immunoprecipitation assays, epithelial cell, cervical cancer cell line, PMID 14527995